Data on one enzyme class from the literature (BRENDA) (part 9 of 14)

Localisation (continued):
- cytosol (2 isoforms); Rattus norvegicus [Thalhammer 1992]
- cytosol (isoform CyP1); Homo sapiens [Bergsma 1991]
- endoplasmic reticulum; Homo sapiens [Boudko 2014]
- endoplasmic reticulum (lumen); Rattus norvegicus, Bos taurus [Bose 1992, Bose 1994]
- endoplasmic reticulum (rough); Gallus gallus [Zeng 1998]
- extracellular (enzyme is present in 17°C supernatants of type II and type IV secretion mutants, although it lacks a signal sequence); Legionella pneumophila [Soederberg 2008]
- intracellular; Arabidopsis thaliana [Bissoli 2012]
- intracellular (enzyme EF2898); Enterococcus faecalis [Reffuveille 2012]
- membrane; Bacillus subtilis [Hyyrylaeinen 2010]
- membrane (and/or organelles, isoforms CyP2 and CyP3); Homo sapiens [Bergsma 1991]
- membrane (surface-exposed); Neisseria gonorrhoeae [Leuzzi 2005]
- microsome; Rattus norvegicus, Bos taurus, Zea mays [Bose 1992, Thalhammer 1992, Sheldon 1996, Bose 1994]
- microtubule; Mus musculus [Galigniana 2004]
- mitochondrion; Neurospora crassa [Tropschug 1988]
- mitochondrion (cyclosporin A-sensitive activity is largely localized to the mitochondrial matrix. Rapamycin-sensitive activity is associated with the mitochondrial membranes); Pisum sativum [Breiman 1992]
- mitochondrion (matrix); Rattus norvegicus [Connern 1992, Li 2004]
- mitochondrion (mitochondrial form not detected); Saccharomyces cerevisiae [Haendler 1989]
- nucleus; Zea mays, Homo sapiens, Gossypium hirsutum [Hueros 1998, Wang 2005, Wang 2014]
- nucleus (CYPJ is found in the whole cell of hepatocellular carcinoma tissues with preferential location at the cell nucleus); Homo sapiens [Chen 2015]
- nucleus (Par45 is mainly concentrated in the nucleus); Trypanosoma cruzi [Erben 2010]
- nucleus (Pin1 and the inhibitor of apoptosis protein, Survivin partially co-localize in interphase and mitotic cells); Homo sapiens [Dourlen 2007]
- nucleus (bound to double-stranded DNA. The subcellular localization is regulated by posttranslational modification of its N-terminal domain); Homo sapiens [Reimer 2003]
- nucleus (endogenous Par14 is present in nuclear Pre-40 S and Pre-60 S ribosomal fractions); Mus musculus, Homo sapiens [Fujiyama-Nakamura 2009]
- nucleus (mostly); Haemonchus contortus [Valle 2005]
- nucleus (of growing cells); Dictyostelium discoideum [Haokip 2017]
- outer membrane; Rickettsia prowazekii [Emelyanov 2004]
- periplasm; Escherichia coli, Dickeya chrysanthemi, Bordetella pertussis, Salmonella enterica subsp. enterica serovar Typhimurium, Campylobacter jejuni, Vibrio anguillarum [Liu 1990a, Pissavin 1997, Hayano 1991, Saul 2004, Justice 2005, Stymest 2008, Hodak 2008, Kenyon 2010, Rathbun 2009, Clantin 2010, Helbig 2011, Kim 2014]
- periplasm (cationic enzyme form); Escherichia coli [Compton 1992]
- plasmodesma (purified recombinant enzyme interacts with plasmodesmata to both induce an increase in size exclusion limit and mediate its own cell-to-cell trafficking); Ricinus communis [Gottschalk 2008]
- soluble; Mycobacterium tuberculosis [Henriksson 2004]
- spindle; Homo sapiens [St-Denis 2011]
- spliceosome complex; Homo sapiens, Thermochaetoides thermophila [Ulrich 2014]
- spliceosome complex (cyclophilin H is a component of the human U4/U5 small nuclear ribonucleoprotein particle, interacting with homologous sequences in the proteins U4/U6-60K and hPr18 during Pre-mRNA splicing); Homo sapiens [Reidt 2003]
- thylakoid (lumen, CYP20-2 and FKBP13); Arabidopsis thaliana [Ingelsson 2009]
- virion (surface of the mature virion); Acanthamoeba polyphaga Mimivirus [Thai 2008]

Source tissue:
- ROC1 is expressed in all tested plant organs; Arabidopsis thaliana [Lippuner 1994]
- abundant protein in the companion cell sieve element complex; Ricinus communis [Gottschalk 2008]
- broad tissue PPIase expression pattern; Bombyx mori [Xia 2009]
- expression of cj0596 is slightly higher at 37°C than at 42°C; Campylobacter jejuni [Rathbun 2009]
- mRNA expression level is homogeneous in different tissues; Haemaphysalis longicornis [Boldbaatar 2008]
- mRNA level for pCyP B is not detectable in root; Vicia faba [Luan 1994]
- no activity detected in root. ROC4 is expressed only in photosynthetic organs; Arabidopsis thaliana [Lippuner 1994]
- 3T3-L1 cell; Mus musculus, Homo sapiens [Nakatsu 2011]
- adipocyte; Homo sapiens [Nakatsu 2011]
- adipose tissue; Mus musculus [Nakatsu 2011]
- amastigote; Trypanosoma cruzi [Erben 2010]
- B-50 cell (neuronal cell line); Rattus norvegicus [Li 2004]
- B-cell lymphoma cell; Homo sapiens [Fan 2009]
- blood-lymph; Bombyx mori [Xia 2009]
- brain; Rattus norvegicus, Homo sapiens [Thalhammer 1992, Rudrabhatla 2010, Rudrabhatla 2009, Shim 2009]
- brain (comparative analysis of enzyme activities and mRNA level of Pin1 and other prolyl cis/trans isomerases); Mus musculus [Fanghaenel 2006]
- brain (foetal brain); Homo sapiens [Huang 2005]
- breast cancer cell; Homo sapiens [Liu 2010]
- BT-474 cell; Homo sapiens [Liu 2010]
- carcinoma cell; Homo sapiens [Obama 2006]
- carcinoma cell (strong correlation between the expression levels of an oncogenic peptidyl-prolyl cis/trans isomerase Pin1 and levels of Akt phosphorylation at S473 and the Thr92-Pro and Thr450-Pro motifs in multiple cancer types, overview); Homo sapiens [Liao 2009]
- carcinoma cell (the enzyme is upregulated in cancer cells); Homo sapiens [Fan 2009]
- cell culture (carbon-starved cells); Salmonella enterica subsp. enterica serovar Typhimurium [Kenyon 2010]
- cell culture (primary cortical culture); Homo sapiens [Rudrabhatla 2008]
- colon; Homo sapiens [Obama 2006, Han 2016]
- embryo; Bombyx mori, Rattus norvegicus, Xenopus laevis [Xia 2009, Rudrabhatla 2009, Shim 2009, Terukina 2011]
- eosinophil (primary); Homo sapiens [Shen 2009]
- epidermis; Haemaphysalis longicornis [Boldbaatar 2008]
- epimastigote; Trypanosoma cruzi [Erben 2010]
- epimastigote (neither cell growth kinetics nor cell morphology are affected by the overexpression of Pin1); Trypanosoma cruzi [Erben 2007]
- fat body; Bombyx mori [Xia 2009]
- fetus (foetal brain); Homo sapiens [Huang 2005]
- fibroblast; Homo sapiens, Mus musculus [van der Horst 2009, Peloponese 2009, Chen 2017, Shimizu 2016]
- fibroblast (embryonic fibroblast,comparative analysis of enzyme activities and mRNA level of Pin1 and other prolyl cis/trans isomerases); Mus musculus [Fanghaenel 2006]
- flower (ROC1 and ROC4); Arabidopsis thaliana [Lippuner 1994]
- flower bud; Brassica napus [Gassser 1990]
- H9 cell; Homo sapiens [Peloponese 2009]
- HCAEC cell; Homo sapiens [Ettelaie 2018]
- HCT-116 cell; Homo sapiens [Han 2016]
- HEK-293 cell; Homo sapiens [Rudrabhatla 2008, Fujiyama-Nakamura 2009, Jiang 2018]
- HEK-293-EBNA cell; Homo sapiens [Fujiyama-Nakamura 2009]
- HEK-293T cell; Homo sapiens [Yu 2006, Brenkman 2008, van der Horst 2009]
- HeLa cell; Homo sapiens [Wildemann 2006, Barth 2007, van der Horst 2009, Liu 2010, Fujiyama-Nakamura 2009]
- hematopoietic stem cell; Homo sapiens [Wang 2005]
- hemolymph; Bombyx mori [Xia 2009]
- hepatocyte; Mus musculus [Kuboki 2009]
- hepatoma cell; Homo sapiens [Chen 2015]
- hippocampus; Rattus norvegicus [Shim 2009]
- Huh-7.5 cell; Homo sapiens [Liu 2009]
- JURKAT cell; Homo sapiens [Liu 1990b, Peloponese 2009]
- kidney; Sus scrofa, Rattus norvegicus [Fischer 1985, Lang 1987, Takahashi 1989, Fischer 1989b, Lung-Nan 1988, Thalhammer 1992]
- kidney (cortex); Sus scrofa [Bächinger 1987, Fischer 1984, Fischer 1989a]
- KM-H2 cell (a Hodkin's lymphoma cell line); Homo sapiens [Fan 2009]
- Kupffer cell; Mus musculus [Kuboki 2009]
- L-929 cell (a fibroblast cell line); Mus musculus [Fujiyama-Nakamura 2009]
- leaf; Sorghum bicolor [Sharma 2006]
- leaf (ROC1 and ROC4); Arabidopsis thaliana [Lippuner 1994]
- leaf (expressed as a 1000 nt transcript in leaf and root); Oryza sativa [Buchholz 1994]
- leaf (mRNA level is high,expression of the transcript in the leaf tissue is regulated by light and induced by heat shock); Vicia faba [Luan 1994]
- leaf (the enzyme is expressed as 800 nt and 900 nt transcripts. Whereas the 900 nt transcript is present in both root and leaf mRNA, the 800 nt transcript is only detectable in root mRNA); Oryza sativa [Buchholz 1994]
- leaf (young); Brassica napus [Gassser 1990]
- liver; Rattus norvegicus, Bos taurus, Homo sapiens, Mus musculus [Bose 1992, Thalhammer 1992, Bose 1994, Connern 1992, Watashi 2005, Kuboki 2009, Nakatsu 2011]
- liver (comparative analysis of enzyme activities and mRNA level of Pin1 and other prolyl cis/trans isomerases); Mus musculus [Fanghaenel 2006]
- lung (comparative analysis of enzyme activities and mRNA level of Pin1 and other prolyl cis/trans isomerases); Mus musculus [Fanghaenel 2006]
- lymphocyte (CD4+ lymphocyte. Enzyme isoform Pin1 is necessary for activation-dependent mRNA stabilization, accumulation, and protein secretion of cytokine GM-CSF. Pin1 mediates the association of the AU-rich element-binding protein, AUF1, with GM-CSF mRNA); Homo sapiens [Esnault 2006]
- lymphocyte (primary); Homo sapiens [Fan 2009]
- malpighian tubule; Bombyx mori [Xia 2009]
- MCF-7 cell; Homo sapiens [Zheng 2008]
- MCF-7 cell (breast cancer cell); Homo sapiens [Yi 2005]
- MDA-MB-231 cell; Homo sapiens [Zheng 2008, Ettelaie 2018]
- midgut; Bombyx mori [Xia 2009]
- muscle; Mus musculus [Nakatsu 2011]
- neuroblastoma cell; Homo sapiens [Dourlen 2007]
- neuron; Homo sapiens, Rattus norvegicus, Xenopus laevis [Rudrabhatla 2010, Shim 2009]
- neuron (cortical); Homo sapiens [Rudrabhatla 2009]
- neuron (primary cortical neuron, enzyme isoform Pin1 partly colocalizes with phosphoprotein Tau,which is involved in Alzheimers disease); Rattus norvegicus [Galas 2006]
- neuron (primary cortical, Pin1 is present in both axons and cell bodies); Rattus norvegicus [Rudrabhatla 2009]
- NIH-3T3-A14 cell; Homo sapiens [Brenkman 2008]
- ovary; Solanum lycopersicum, Haemaphysalis longicornis, Bombyx mori [Gassser 1990, Boldbaatar 2008, Xia 2009]
- ovary (of mice treated with equine or human chorionic gonadotropin, eCG or hCG, resp.); Mus musculus [Shimizu 2006]
- peripheral blood mononuclear cell (enzyme isoform Pin1 is necessary for activation-dependent mRNA stabilization, accumulation, and protein secretion of cytokine GM-CSF. Pin1 mediates the association of the AU-rich element-binding protein, AUF1, with GM-CSF mRNA); Homo sapiens [Esnault 2006]
- phloem (phloem translocation stream); Ricinus communis [Gottschalk 2008]
- placenta (co-localization of cyclophilin B and channel protein TRPV6 in the syncytiotropoblast layer, with small amounts of both in microvilli apical membrane); Homo sapiens [Stumpf 2008]
- preadipocyte; Homo sapiens [Nakatsu 2011]
- root (ROC1, no ROC4 mRNA detected); Arabidopsis thaliana [Lippuner 1994]
- root (expressed as a 1000 nt transcript in leaf and root); Oryza sativa [Buchholz 1994]
- root (from germinated seeds); Brassica napus [Gassser 1990]
- root (the enzyme is expressed as 800 nt and 900 nt transcripts. Whereas the 900 nt transcript is present in both root and leaf mRNA, the 800 nt transcript is only detectable in root mRNA); Oryza sativa [Buchholz 1994]
- salivary gland; Haemaphysalis longicornis [Boldbaatar 2008]
- seedling; Solanum lycopersicum, Ricinus communis [Gassser 1990, Gottschalk 2008]
- sepal; Solanum lycopersicum [Gassser 1990]
- SH-SY5Y cell (neuroblastoma cell, overexpression of isoform Pin1 decreases levels of the inhibitor of apoptosis protein, Survivin. Pin1 and Survivin partially co-localize in interphase and mitotic cells and form a complex. Pin1 silencing leads to an increase in Survivin levels); Homo sapiens [Dourlen 2007]
- shoot (etiolated); Zea mays [Sheldon 1996]
- silk gland; Bombyx mori [Xia 2009]
- spleen; Homo sapiens, Rattus norvegicus [Harding 1986, Thalhammer 1992]
- stamen (immature); Brassica napus [Gassser 1990]
- synganglion; Haemaphysalis longicornis [Boldbaatar 2008]
- T-47D cell; Homo sapiens [Zheng 2008]
- T-lymphocyte; Homo sapiens [Levy 1991, Bergsma 1991, Ke 1991, Peloponese 2009]
- testis; Bombyx mori [Xia 2009]
- testis (comparative analysis of enzyme activities and mRNA level of Pin1 and other prolyl cis/trans isomerases); Mus musculus [Fanghaenel 2006]
- thymus; Bos taurus [Harding 1986, Heald 1990]
- trypomastigote; Trypanosoma cruzi [Erben 2010]
- tuba Malpighii; Bombyx mori [Xia 2009]

Enzyme: EC 5.2.1.8: peptidylprolyl isomerase.

References:
[Fischer 1985] Fischer, G.; Bang, H. The refolding of urea-denatured ribonuclease A is catalyzed by peptidyl-prolyl cis-trans isomerase (1985), Biochim. Biophys. Acta, 828, 39-42.
[Bächinger 1987] Bächinger, H.P. The influence of peptidyl-prolyl cis-trans isomerase on the in vitro folding of type III collagen (1987), J. Biol. Chem., 262, 17144-17148.
[Lang 1987] Lang, K.; Schmid, F.X.; Fischer, G. Catalysis of protein folding by prolyl isomerase (1987), Nature, 329, 268-270.
[Takahashi 1989] Takahashi, N.; Hayano, T.; Suzuki, M. Peptidyl-prolyl cis-trans isomerase is the cyclosporin A-binding protein cyclophilin (1989), Nature, 337, 473-475.
[Fischer 1984] Fischer, G.; Bang, H.; Mech, C. Nachweis einer Enzymkatalyse fur die cis-trans-Isomerisierung der Peptidbindung in prolinhaltigen Peptiden (1984), Biomed. Biochim. Acta, 43, 1101-1111.
[Fischer 1989a] Fischer, G.; Berger, E.; Bang, H. Kinetic beta-deuterium isotope effects suggest a covalent mechanism for the protein folding enzyme peptidylprolyl cis/trans-isomerase (1989), FEBS Lett., 250, 267-270.
[Tropschug 1988] Tropschug, M.; Nicholson, D.W.; Hartl, F.U.; Köhler, H.; Pfanner, N.; Wachter, E.; Neupert, W. Cyclosporin A-binding protein (cyclophilin) of Neurospora crassa. One gene codes for both the cytosolic and mitochondrial forms (1988), J. Biol. Chem., 263, 14433-14440.
[Fischer 1989b] Fischer, G.; Wittmann-Liebold, B.; Lang, K.; Kiefhaber, T.; Schmid, F.X. Cyclophilin and peptidyl-prolyl cis-trans isomerase and probably identical proteins (1989), Nature, 337, 476-478.
[Harding 1986] Harding, M.W.; Handschumacher, R.E.; Speicher, D.W. Isolation and amino acid sequence of cyclophilin (1986), J. Biol. Chem., 261, 8547-8555.
[Lung-Nan 1988] Lung-Nan, L.; Hasumi, H.; Brandts, J.F. Catalysis of proline isomerization during protein-folding reactions (1988), Biochim. Biophys. Acta, 956, 256-266.
[Levy 1991] Levy, M.A.; Brandt, M.; Livi, G.P.; Bergsma, D.J. Purification and characterization of human T-cell cyclophilin expressed in Escherichia coli (1991), Transplant. Proc., 23, 319-322.
[Bose 1992] Bose, S.; Freedman, R.B. The characterization of peptidyl prolyl cis-trans isomerase (PPI) activity associated with the endoplasmic reticulum (1992), Biochem. Soc. Trans., 20, 256S.
[Zeng 1998] Zeng, B.; MacDonald, J.R.; Bann, J.G.; Beck, K.; Gambee, J.E.; Boswell, B.A. Chicken FK506-binding protein, FKBP65, a member of the FKBP family of peptidylprolyl cis-trans isomerases, is only partially inhibited by FK506 (1998), Biochem. J., 330, 109-114.
[Haendler 1989] Haendler, B.; Keller, R.; Hiestand, P.C.; Kocher, H.P.; Wegmann, G.; Rao Movva, N. Yeast cyclophilin: isolation and characterization of the protein cDNA and gene (1989), Gene, 83, 39-46.
[Bergsma 1991] Bergsma, D.J.; Eder, C.; Gross, M.; Kersten, H.; Sylvester, D.; Appelbaum, E.; Cusimano, D.; Livi, G.P.; McLaughlin, M.M.; Kasyan, K.; Porter, T.G.; Silverman, C.; Dunnington, D.; Hand, A.; Prichett, W.P.; Bossard, M.J.; Brandt, M.; Levy, M.A. The cyclophilin multigene family of peptidyl-prolyl isomerases. Characterization of three separate human isoforms (1991), J. Biol. Chem., 266, 23204-23214.
[Thalhammer 1992] Thalhammer, T.; Kiefer, L.J.; Jiang, T.; Handschumacher, R.E. Isolation and partial characterization of membran-associated cyclophilin and a related 22-kDa glycoprotein (1992), Eur. J. Biochem., 206, 31-37.
[Compton 1992] Compton, L.A.; Davis, J.M.; MacDonald, J.R.; Bächinger, H.P. Structural and functional characterization of Escherichia coli peptidyl-prolyl cis-trans isomerases (1992), Eur. J. Biochem., 206, 927-934.
[Sheldon 1996] Sheldon, P.S.; Venis, M.A. Purification and characterization of cytosolic and microsomal cyclophilins from maize (Zea mays) (1996), Biochem. J., 315, 965-969.
[Bose 1994] Bose, S.; Mucke, M.; Freedman, R.B. The characterization of a cyclophilin-type peptidyl prolyl cis-trans-isomerase from the endoplasmic-reticulum lumen (1994), Biochem. J., 300, 871-875.
[Connern 1992] Connern, C.P.; Halestrap., A.P. Purification and N-terminal sequencing of peptidyl-prolyl cis-trans-isomerase from rat liver mitochondrial matrix reveals the existence of a distinct mitochondrial cyclophilin (1992), Biochem. J., 284, 381-385.
[Liu 1990a] Liu, J.; Walsh, C.T. Peptidyl-prolyl cis-trans-isomerase from Escherichia coli: A periplasmic homolog of cyclophilin that is not inhibited by cyclosporin A (1990), Proc. Natl. Acad. Sci. USA, 87, 4028-4032.
[Liu 1990b] Liu, J.; Albers, M.W.; Chen, C.M.; Schreiber, S.L.; Walsh, C.T. Cloning, expression, and purification of human cyclophilin in Escherichia coli and assessment of the catalytic role of cysteines by site-directed mutagenesis (1990), Proc. Natl. Acad. Sci. USA, 87, 2304-2308.
[Ke 1991] Ke, H.M.; Zydowski, L.D.; Liu, J.; Walsh, C.T. Crystal structure of recombinant human T-cell cyclophilin A at 2.5 A resolution (1991), Proc. Natl. Acad. Sci. USA, 88, 9483-9487.
[Heald 1990] Heald, S.L.; Harding, M.W.; Handschumacher, R.E.; Armitage, I.M. 1H NMR studies on bovine cyclophilin: preliminary structural characterization of its complex with cyclosporin A (1990), Biochemistry, 29, 4466-4478.
[Pissavin 1997] Pissavin, C.; Hugouvieux-Cotte-Pattat, N. Characterization of a periplasmic peptidyl-prolyl cis-trans isomerase in Erwinia chrysanthemi (1997), FEMS Microbiol. Lett., 157, 59-65.
[Hayano 1991] Hayano, T.; Takahashi, N.; Kato, S.; Maki, N.; Suzuki, M. Two distinct forms of peptidylprolyl-cis-trans-isomerase are expressed separately in periplasmic and cytoplasmic compartments of Escherichia coli cells (1991), Biochemistry, 30, 3041-3048.
[Breiman 1992] Breiman, A.; Fawcett, T.W.; Ghirardi, M.L.; Mattoo, A.K. Plant organelles contain distinct peptidylprolyl cis,trans-isomerases (1992), J. Biol. Chem., 267, 21293-21296.
[Lippuner 1994] Lippuner, V.; Chou, I.T.; Scott, S.V.; Ettinger, W.F.; Theg, S.M.; Gasser, C.S. Cloning and characterization of chloroplast and cytosolic forms of cyclophilin from Arabidopsis thaliana (1994), J. Biol. Chem., 269, 7863-7868.
[Reimer 2003] Reimer, T.; Weiwad, M.; Schierhorn, A.; Ruecknagel, P.K.; Rahfeld, J.U.; Bayer, P.; Fischer, G. Phosphorylation of the N-terminal domain regulates subcellular localization and DNA binding properties of the peptidyl-prolyl cis/trans isomerase hPar14 (2003), J. Mol. Biol., 330, 955-966.
[Reidt 2003] Reidt, U.; Wahl, M.C.; Fasshauer, D.; Horowitz, D.S.; Luhrmann, R.; Ficner, R. Crystal structure of a complex between human spliceosomal cyclophilin H and a U4/U6 snRNP-60K peptide (2003), J. Mol. Biol., 331, 45-56.
[Saul 2004] Saul, F.A.; Arie, J.P.; Vulliez-le Normand, B.; Kahn, R.; Betton, J.M.; Bentley, G.A. Structural and functional studies of FkpA from Escherichia coli, a cis/trans peptidyl-prolyl isomerase with chaperone activity (2004), J. Mol. Biol., 335, 595-608.
[Luan 1994] Luan, S.; lane, W.S.; Schreiber, S.L. pCyP B: A chloroplast-localized, heat shock-responsive cyclophilin from fava bean (1994), Plant Cell, 6, 885-892.
[Buchholz 1994] Buchholz, W.G.; Harris-Haller, L.; deRose, R.T.; Hall, T.C. Cyclophilins are encoded by a small gene family in rice (1994), Plant Mol. Biol., 25, 837-843.
[Hueros 1998] Hueros, G.; Rahfeld, J.; Salamini, F.; Thompson, R. A maize FK506-sensitive immunophilin, mzFKBP-66, is a peptidylproline cis-trans-isomerase that interacts with calmodulin and a 36-kDa cytoplasmic protein (1998), Planta, 205, 121-131.
[Gassser 1990] Gassser, C.S.; Gunning, D.A.; Budelier, K.A.; Brown, S.M. Structure and expression of cytosolic cyclophilin/peptidyl-prolyl cis-trans isomerase of higher plants and production of active tomato cyclophilin in Escherichia coli (1990), Proc. Natl. Acad. Sci. USA, 87, 9519-9523.
[Huang 2005] Huang, L.L.; Zhao, X.M.; Huang, C.Q.; Yu, L.; Xia, Z.X. Structure of recombinant human cyclophilin J, a novel member of the cyclophilin family (2005), Acta Crystallogr. Sect. D, D61, 316-321.
[Wang 2005] Wang, T.; Yun, C.H.; Gu, S.Y.; Chang, W.R.; Liang, D.C. 1.88 A crystal structure of the C domain of hCyP33: a novel domain of peptidyl-prolyl cis-trans isomerase (2005), Biochem. Biophys. Res. Commun., 333, 845-849.
[Li 2004] Li, Y.; Johnson, N.; Capano, M.; Edwards, M.; Crompton, M. Cyclophilin-D promotes the mitochondrial permeability transition but has opposite effects on apoptosis and necrosis (2004), Biochem. J., 383, 101-109.
[Henriksson 2004] Henriksson, L.M.; Johansson, P.; Unge, T.; Mowbray, S.L. X-ray structure of peptidyl-prolyl cis-trans isomerase A from Mycobacterium tuberculosis (2004), Eur. J. Biochem., 271, 4107-4113.
[Emelyanov 2004] Emelyanov, V.V.; Loukianov, E.V. A 29.5 kDa heat-modifiable major outer membrane protein of Rickettsia prowazekii, putative virulence factor, is a peptidyl-prolyl cis/trans isomerase (2004), IUBMB Life, 56, 215-219.
[Justice 2005] Justice, S.S.; Hunstad, D.A.; Harper, J.R.; Duguay, A.R.; Pinkner, J.S.; Bann, J.; Frieden, C.; Silhavy, T.J.; Hultgren, S.J. Periplasmic peptidyl prolyl cis-trans isomerases are not essential for viability, but SurA is required for pilus biogenesis in Escherichia coli (2005), J. Bacteriol., 187, 7680-7686.
[Galigniana 2004] Galigniana, M.D.; Morishima, Y.; Gallay, P.A.; Pratt, W.B. Cyclophilin-A is bound through its peptidylprolyl isomerase domain to the cytoplasmic dynein motor protein complex (2004), J. Biol. Chem., 279, 55754-55759.
[Watashi 2005] Watashi, K.; Ishii, N.; Hijikata, M.; Inoue, D.; Murata, T.; Miyanari, Y.; Shimotohno, K. Cyclophilin B is a functional regulator of hepatitis C virus RNA polymerase (2005), Mol. Cell, 19, 111-122.
[Yi 2005] Yi, P.; Wu, R.C.; Sandquist, J.; Wong, J.; Tsai, S.Y.; Tsai, M.J.; Means, A.R.; O'Malley, B.W. Peptidyl-prolyl isomerase 1 (Pin1) serves as a coactivator of steroid receptor by regulating the activity of phosphorylated steroid receptor coactivator 3 (SRC-3/AIB1) (2005), Mol. Cell. Biol., 25, 9687-9699.
[Leuzzi 2005] Leuzzi, R.; Serino, L.; Scarselli, M.; Savino, S.; Fontana, M.R.; Monaci, E.; Taddei, A.; Fischer, G.; Rappuoli, R.; Pizza, M. Ng-MIP, a surface-exposed lipoprotein of Neisseria gonorrhoeae, has a peptidyl-prolyl cis/trans isomerase (PPIase) activity and is involved in persistence in macrophages (2005), Mol. Microbiol., 58, 669-681.
[Valle 2005] Valle, C.; Troiani, A.R.; Lazzaretti, P.; Bouvier, J.; Cioli, D.; Klinkert, M.Q. Molecular and biochemical characterization of a protein cyclophilin from the nematode Haemonchus contortus(P) (2005), Parasitol. Res., 96, 199-205.
[Dourlen 2007] Dourlen, P.; Ando, K.; Hamdane, M.; Begard, S.; Buee, L.; Galas, M.C. The peptidyl prolyl cis/trans isomerase Pin1 downregulates the inhibitor of apoptosis protein Survivin (2007), Biochim. Biophys. Acta, 1773, 1428-1437.
[Obama 2006] Obama, K.; Kato, T.; Hasegawa, S.; Satoh, S.; Nakamura, Y.; Furukawa, Y. Overexpression of peptidyl-prolyl isomerase-like 1 is associated with the growth of colon cancer cells (2006), Clin. Cancer Res., 12, 70-76.
[Fanghaenel 2006] Fanghaenel, J.; Akiyama, H.; Uchida, C.; Uchida, T. Comparative analysis of enzyme activities and mRNA levels of peptidyl prolyl cis/trans isomerases in various organs of wild type and Pin1-/- mice (2006), FEBS Lett., 580, 3237-3245.
[Yu 2006] Yu, L.; Mohamed, A.J.; Vargas, L.; Bergloef, A.; Finn, G.; Lu, K.P.; Smith, C.I. Regulation of Bruton tyrosine kinase by the peptidylprolyl isomerase Pin1 (2006), J. Biol. Chem., 281, 18201-18207.
[Galas 2006] Galas, M.C.; Dourlen, P.; Begard, S.; Ando, K.; Blum, D.; Hamdane, M.; Buee, L. The peptidylprolyl cis/trans-isomerase Pin1 modulates stress-induced dephosphorylation of Tau in neurons. Implication in a pathological mechanism related to Alzheimer disease (2006), J. Biol. Chem., 281, 19296-19304.
[Esnault 2006] Esnault, S.; Shen, Z.J.; Whitesel, E.; Malter, J.S. The peptidyl-prolyl isomerase Pin1 regulates granulocyte-macrophage colony-stimulating factor mRNA stability in T lymphocytes (2006), J. Immunol., 177, 6999-7006.
[Wildemann 2006] Wildemann, D.; Erdmann, F.; Alvarez, B.H.; Stoller, G.; Zhou, X.Z.; Fanghaenel, J.; Schutkowski, M.; Lu, K.P.; Fischer, G. Nanomolar inhibitors of the peptidyl prolyl cis/trans isomerase Pin1 from combinatorial peptide libraries (2006), J. Med. Chem., 49, 2147-2150.
[Shimizu 2006] Shimizu, T.; Akiyama, H.; Abe, Y.; Sasada, H.; Sato, E.; Miyamoto, A.; Uchida, T. Expression of Pin1, a peptidyl-prolyl isomerase, in the ovaries of eCG/hCG-treated immature female mice (2006), J. Reprod. Dev., 52, 287-291.
[Erben 2007] Erben, E.D.; Daum, S.; Tellez-Inon, M.T. The Trypanosoma cruzi PIN1 gene encodes a parvulin peptidyl-prolyl cis/trans isomerase able to replace the essential ESS1 in Saccharomyces cerevisiae (2007), Mol. Biochem. Parasitol., 153, 186-193.
[Barth 2007] Barth, S.; Nesper, J.; Hasgall, P.A.; Wirthner, R.; Nytko, K.J.; Edlich, F.; Katschinski, D.M.; Stiehl, D.P.; Wenger, R.H.; Camenisch, G. The peptidyl prolyl cis/trans isomerase FKBP38 determines hypoxia-inducible transcription factor prolyl-4-hydroxylase PHD2 protein stability (2007), Mol. Cell. Biol., 27, 3758-3768.
[Sharma 2006] Sharma, A.D.; Singh, P. Peptidyl prolyl cis-trans isomerase activity: a potential marker for water stress tolerance in sorghum (Sorghum bicolor) (2006), Physiol. Mol. Biol. Plants, 12, 91-94.
[Soederberg 2008] Soederberg, M.A.; Cianciotto, N.P. A Legionella pneumophila peptidyl-prolyl cis-trans isomerase present in culture supernatants is necessary for optimal growth at low temperatures (2008), Appl. Environ. Microbiol., 74, 1634-1638.
[Brenkman 2008] Brenkman, A.B.; de Keizer, P.L.; van den Broek, N.J.; van der Groep, P.; van Diest, P.J.; van der Horst, A.; Smits, A.M.; Burgering, B.M. The peptidyl-isomerase Pin1 regulates p27kip1 expression through inhibition of Forkhead box O tumor suppressors (2008), Cancer Res., 68, 7597-7605.
[Zheng 2008] Zheng, J.; Koblinski, J.E.; Dutson, L.V.; Feeney, Y.B.; Clevenger, C.V. Prolyl isomerase cyclophilin A regulation of Janus-activated kinase 2 and the progression of human breast cancer (2008), Cancer Res., 68, 7769-7778.
[Stymest 2008] Stymest, K.H.; Klappa, P. The periplasmic peptidyl prolyl cis-trans isomerases PpiD and SurA have partially overlapping substrate specificities (2008), FEBS J., 275, 3470-3479.
[Stumpf 2008] Stumpf, T.; Zhang, Q.; Hirnet, D.; Lewandrowski, U.; Sickmann, A.; Wissenbach, U.; Doerr, J.; Lohr, C.; Deitmer, J.W.; Fecher-Trost, C. The human TRPV6 channel protein is associated with cyclophilin B in human placenta (2008), J. Biol. Chem., 283, 18086-18098.
[Rudrabhatla 2008] Rudrabhatla, P.; Zheng, Y.L.; Amin, N.D.; Kesavapany, S.; Albers, W.; Pant, H.C. Pin1-dependent prolyl isomerization modulates the stress-induced phosphorylation of high molecular weight neurofilament protein (2008), J. Biol. Chem., 283, 26737-26747.
[Hodak 2008] Hodak, H.; Wohlkoenig, A.; Smet-Nocca, C.; Drobecq, H.; Wieruszeski, J.M.; Senechal, M.; Landrieu, I.; Locht, C.; Jamin, M.; Jacob-Dubuisson, F. The peptidyl-prolyl isomerase and chaperone Par27 of Bordetella pertussis as the prototype for a new group of parvulins (2008), J. Mol. Biol., 376, 414-426.
[Thai 2008] Thai, V.; Renesto, P.; Fowler, C.A.; Brown, D.J.; Davis, T.; Gu, W.; Pollock, D.D.; Kern, D.; Raoult, D.; Eisenmesser, E.Z. Structural, biochemical, and in vivo characterization of the first virally encoded cyclophilin from the Mimivirus (2008), J. Mol. Biol., 378, 71-86.
[Gottschalk 2008] Gottschalk, M.; Dolgener, E.; Xoconostle-Cazares, B.; Lucas, W.J.; Komor, E.; Schobert, C. Ricinus communis cyclophilin: functional characterisation of a sieve tube protein involved in protein folding (2008), Planta, 228, 687-700.
[Boldbaatar 2008] Boldbaatar, D.; Kilonzo, R.M.; Battur, B.; Umemiya, R.; Liao, M.; Tanaka, T.; Xuan, X.; Fujisaki, K. Identification of two forms of cyclophilin from the hard tick Haemaphysalis longicornis (2008), Process Biochem., 43, 615-625.
[Xia 2009] Xia, H.; Lv, H.; Chen, K.; Yao, Q.; Lv, P.; Li, J.; Chen, H.; Wang, L. Cloning and characterization of peptidylprolyl isomerase B in the silkworm, Bombyx mori (2009), Afr. J. Biotechnol., 8, 7116-7124.
[Kenyon 2010] Kenyon, W.J.; Humphreys, S.; Roberts, M.; Spector, M.P. Periplasmic peptidyl-prolyl isomerases SurA and FkpA play an important role in the starvation-stress response (SSR) of Salmonella enterica serovar Typhimurium (2010), Antonie van Leeuwenhoek, 98, 51-63.
[Rathbun 2009] Rathbun, K.; Hall, J.; Thompson, S. Cj0596 is a periplasmic peptidyl prolyl cis-trans isomerase involved in Campylobacter jejuni motility, invasion, and colonization (2009), BMC Microbiol., 9, 160.
[Fan 2009] Fan, G.; Fan, Y.; Gupta, N.; Matsuura, I.; Liu, F.; Zhou, X.Z.; Lu, K.P.; Gelinas, C. Peptidyl-prolyl isomerase Pin1 markedly enhances the oncogenic activity of the rel proteins in the nuclear factor-kappaB family (2009), Cancer Res., 69, 4589-4597.
[van der Horst 2009] van der Horst, A.; Khanna, K.K. The peptidyl-prolyl isomerase Pin1 regulates cytokinesis through Cep55 (2009), Cancer Res., 69, 6651-6659.
[Rudrabhatla 2010] Rudrabhatla, P.; Pant, H.C. Phosphorylation-specific peptidyl-prolyl isomerization of neuronal cytoskeletal proteins by Pin1: implications for therapeutics in neurodegeneration (2010), J. Alzheimers Dis., 19, 389-403.
[Kuboki 2009] Kuboki, S.; Sakai, N.; Clarke, C.; Schuster, R.; Blanchard, J.; Edwards, M.J.; Lentsch, A.B. The peptidyl-prolyl isomerase, Pin1, facilitates NF-kappaB binding in hepatocytes and protects against hepatic ischemia/reperfusion injury (2009), J. Hepatol., 51, 296-306.
[Liu 2010] Liu, T.; Liu, Y.; Kao, H.Y.; Pei, D. Membrane permeable cyclic peptidyl inhibitors against human peptidylprolyl isomerase Pin1 (2010), J. Med. Chem., 53, 2494-2501.
[Rudrabhatla 2009] Rudrabhatla, P.; Albers, W.; Pant, H.C. Peptidyl-prolyl isomerase 1 regulates protein phosphatase 2A-mediated topographic phosphorylation of neurofilament proteins (2009), J. Neurosci., 29, 14869-14880.
[Clantin 2010] Clantin, B.; Leyrat, C.; Wohlkoenig, A.; Hodak, H.; Ribeiro, E.d.e..A.; Martinez, N.; Baud, C.; Smet-Nocca, C.; Villeret, V.; Jacob-Dubuisson, F.; Jamin, M. Structure and plasticity of the peptidyl-prolyl isomerase Par27 of Bordetella pertussis revealed by X-ray diffraction and small-angle X-ray scattering (2010), J. Struct. Biol., 169, 253-265.
[Peloponese 2009] Peloponese, J.M.; Yasunaga, J.; Kinjo, T.; Watashi, K.; Jeang, K.T. Peptidylproline cis-trans-isomerase Pin1 interacts with human T-cell leukemia virus type 1 tax and modulates its activation of NF-kappaB (2009), J. Virol., 83, 3238-3248.
[Liu 2009] Liu, Z.; Yang, F.; Robotham, J.M.; Tang, H. Critical role of cyclophilin A and its prolyl-peptidyl isomerase activity in the structure and function of the hepatitis C virus replication complex (2009), J. Virol., 83, 6554-6565.
[Fujiyama-Nakamura 2009] Fujiyama-Nakamura, S.; Yoshikawa, H.; Homma, K.; Hayano, T.; Tsujimura-Takahashi, T.; Izumikawa, K.; Ishikawa, H.; Miyazawa, N.; Yanagida, M.; Miura, Y.; Shinkawa, T.; Yamauchi, Y.; Isobe, T.; Takahashi, N. Parvulin (Par14), a peptidyl-prolyl cis-trans isomerase, is a novel rRNA processing factor that evolved in the metazoan lineage (2009), Mol. Cell. Proteomics, 8, 1552-1565.
[Shen 2009] Shen, Z.J.; Esnault, S.; Schinzel, A.; Borner, C.; Malter, J.S. The peptidyl-prolyl isomerase Pin1 facilitates cytokine-induced survival of eosinophils by suppressing Bax activation (2009), Nat. Immunol., 10, 257-265.
[Shim 2009] Shim, S.; Yuan, J.P.; Kim, J.Y.; Zeng, W.; Huang, G.; Milshteyn, A.; Kern, D.; Muallem, S.; Ming, G.L.; Worley, P.F. Peptidyl-prolyl isomerase FKBP52 controls chemotropic guidance of neuronal growth cones via regulation of TRPC1 channel opening (2009), Neuron, 64, 471-483.
[Liao 2009] Liao, Y.; Wei, Y.; Zhou, X.; Yang, J.Y.; Dai, C.; Chen, Y.J.; Agarwal, N.K.; Sarbassov, D.; Shi, D.; Yu, D.; Hung, M.C. Peptidyl-prolyl cis/trans isomerase Pin1 is critical for the regulation of PKB/Akt stability and activation phosphorylation (2009), Oncogene, 28, 2436-2445.
[Ingelsson 2009] Ingelsson, B.; Shapiguzov, A.; Kieselbach, T.; Vener, A.V. Peptidyl-prolyl isomerase activity in chloroplast thylakoid lumen is a dispensable function of immunophilins in Arabidopsis thaliana (2009), Plant Cell Physiol., 50, 1801-1814.
[Erben 2010] Erben, E.D.; Valguarnera, E.; Nardelli, S.; Chung, J.; Daum, S.; Potenza, M.; Schenkman, S.; Tellez-Inon, M.T. Identification of an atypical peptidyl-prolyl cis/trans isomerase from trypanosomatids (2010), Biochim. Biophys. Acta, 1803, 1028-1037.
[Terukina 2011] Terukina, G.; Yoshida, Y.; Takahashi, N. Peptidyl-prolyl cis-trans isomerase xFKBP1B induces ectopic secondary axis and is involved in eye formation during Xenopus embryogenesis (2011), Dev. Growth Differ., 53, 55-68.
[Nakatsu 2011] Nakatsu, Y.; Sakoda, H.; Kushiyama, A.; Zhang, J.; Ono, H.; Fujishiro, M.; Kikuchi, T.; Fukushima, T.; Yoneda, M.; Ohno, H.; Horike, N.; Kanna, M.; Tsuchiya, Y.; Kamata, H.; Nishimura, F.; Isobe, T.; Ogihara, T.; Katagiri, H.; Oka, Y.; Takahashi, S.; Kurihara, H.; Uchida, T.; Asano, T. Peptidyl-prolyl cis/trans isomerase NIMA-interacting 1 associates with insulin receptor substrate-1 and enhances insulin actions and adipogenesis (2011), J. Biol. Chem., 286, 20812-20822.
[Helbig 2011] Helbig, S.; Patzer, S.I.; Schiene-Fischer, C.; Zeth, K.; Braun, V. Activation of colicin M by the FkpA prolyl cis-trans isomerase/chaperone (2011), J. Biol. Chem., 286, 6280-6290.
[St-Denis 2011] St-Denis, N.A.; Bailey, M.L.; Parker, E.L.; Vilk, G.; Litchfield, D.W. Localization of phosphorylated CK2alpha to the mitotic spindle requires the peptidyl-prolyl isomerase Pin1 (2011), J. Cell Sci., 124, 2341-2348.
[Hyyrylaeinen 2010] Hyyrylaeinen, H.L.; Marciniak, B.C.; Dahncke, K.; Pietiaeinen, M.; Courtin, P.; Vitikainen, M.; Seppala, R.; Otto, A.; Becher, D.; Chapot-Chartier, M.P.; Kuipers, O.P.; Kontinen, V.P. Penicillin-binding protein folding is dependent on the PrsA peptidyl-prolyl cis-trans isomerase in Bacillus subtilis (2010), Mol. Microbiol., 77, 108-127.
[Reffuveille 2012] Reffuveille, F.; Connil, N.; Sanguinetti, M.; Posteraro, B.; Chevalier, S.; Auffray, Y.; Rince, A. Involvement of peptidylprolyl cis/trans isomerases in Enterococcus faecalis virulence (2012), Infect. Immun., 80, 1728-1735.
[Bissoli 2012] Bissoli, G.; Ninoles, R.; Fresquet, S.; Palombieri, S.; Bueso, E.; Rubio, L.; Garcia-Sanchez, M.J.; Fernandez, J.A.; Mulet, J.M.; Serrano, R. Peptidyl-prolyl cis-trans isomerase ROF2 modulates intracellular pH homeostasis in Arabidopsis (2012), Plant J., 70, 704-716.
[Wang 2014] Wang, P.; Li, X.Z.; Cui, H.R.; Feng, Y.G.; Wang, X.Y. Identification and functional analysis of a novel parvulin-type peptidyl-prolyl isomerase from Gossypium hirsutum (2014), Plant Physiol. Biochem., 76, 58-66.
[Boudko 2014] Boudko, S.P.; Ishikawa, Y.; Nix, J.; Chapman, M.S.; Baechinger, H.P. Structure of human peptidyl-prolyl cis-trans isomerase FKBP22 containing two EF-hand motifs (2014), Protein Sci., 23, 67-75.
[Chen 2017] Chen, Y.; Terajima, M.; Banerjee, P.; Guo, H.; Liu, X.; Yu, J.; Yamauchi, M.; Kurie, J.M. FKBP65-dependent peptidyl-prolyl isomerase activity potentiates the lysyl hydroxylase 2-driven collagen cross-link switch (2017), Sci. Rep., 7, 46021 .
[Ulrich 2014] Ulrich, A.; Wahl, M.C. Structure and evolution of the spliceosomal peptidyl-prolyl cis-trans isomerase Cwc27 (2014), Acta Crystallogr. Sect. D, 70, 3110-3123 .
[Shimizu 2016] Shimizu, T.; Bamba, Y.; Kawabe, Y.; Fukuda, T.; Fujimori, F.; Takahashi, K.; Uchida, C.; Uchida, T. Prolyl isomerase Pin1 regulates doxorubicin-inducible P-glycoprotein level by reducing Foxo3 stability (2016), Biochem. Biophys. Res. Commun., 471, 328-333 .
[Haokip 2017] Haokip, N.; Naorem, A. Functional characterisation of parvulin-type peptidyl prolyl cis-trans isomerase, PinA in Dictyostelium discoideum (2017), Biochem. Biophys. Res. Commun., 482, 208-214 .
[Ettelaie 2018] Ettelaie, C.; Collier, M.E.W.; Featherby, S.; Greenman, J.; Maraveyas, A. Peptidyl-prolyl isomerase 1 (Pin1) preserves the phosphorylation state of tissue factor and prolongs its release within microvesicles (2018), Biochim. Biophys. Acta, 1865, 12-24 .
[Jiang 2018] Jiang, Q.; Li, X.R.; Wang, C.K.; Cheng, J.; Tan, C.; Cui, T.T.; Lu, N.N.; James, T.D.; Han, F.; Li, X. A fluorescent peptidyl substrate for visualizing peptidyl-prolyl cis/trans isomerase activity in live cells (2018), Chem. Commun. (Camb.), 54, 1857-1860 .
[Chen 2015] Chen, J.; Chen, S.; Wang, J.; Zhang, M.; Gong, Z.; Wei, Y.; Li, L.; Zhang, Y.; Zhao, X.; Jiang, S.; Yu, L. Cyclophilin J is a novel peptidyl-prolyl isomerase and target for repressing the growth of hepatocellular carcinoma (2015), PLoS ONE, 10, e0127668 .
[Han 2016] Han, H.J.; Kwon, N.; Choi, M.A.; Jung, K.O.; Piao, J.Y.; Ngo, H.K.; Kim, S.J.; Kim, D.H.; Chung, J.K.; Cha, Y.N.; Youn, H.; Choi, B.Y.; Min, S.H.; Surh, Y.J. Peptidyl prolyl isomerase PIN1 directly binds to and stabilizes hypoxia-inducible factor-1alpha (2016), PLoS ONE, 11, e0147038 .
[Kim 2014] Kim, S.H.; Lee, J.M.; Kang, D.S.; Kim, D.G.; Ahn, S.H.; Kong, I.S. Expression, purification and characterization of soluble recombinant peptidyl-prolyl cis/trans isomerase from Vibrio anguillarum (2014), Protein Expr. Purif., 101, 54-60 .